MNXR131993: peptide deformylase

Reaction: N-Formyl-Nle-NH2 + H2O = Nle-NH2 + formate
Not balanced or not checked.
Compounds:
- N-Formyl-Nle-NH2 (MNXM168556; sabiorkM:28778)
- H2O (WATER; mnx:WATER), H2O, charge 0, SMILES [H]O[H]
- Nle-NH2 (MNXM168705; sabiorkM:28777)
- formate (MNXM39; chebi:15740), CHO2, charge -1, SMILES [H]C(=O)[O-]
EC numbers: 3.5.1.88 (peptide deformylase)

The same reaction in each source database:
- SABIO-RK 13377: H2O + N-Formyl-Nle-NH2 = Formate + Nle-NH2
